Aatk (apoptosis-associated tyrosine kinase)
Mus musculus, PhosphoSitePlus regulatory sites

Protein type: EC 2.7.11.1; KINASE; Kinase, protein; Membrane protein, integral; Protein kinase, Ser/Thr (non-receptor); Protein kinase, TK; Protein kinase, tyrosine (receptor)
UniProt: Q80YE4

Modified sites with a known effect (4):
- S34 phosphorylation: ADFSEQGsPAAAAQT | function: molecular association, regulation; intracellular localization; phosphorylation | process: cell growth, inhibited; cytoskeletal reorganization | protein binding: RAB11A (disrupted) | note: Regulates RAB11A activity; influences transferrin uptake and recycling; inhibits tyrosine phosphorylation of Lmr1; decreased dendritic arborization | PMID 20422042; 20553326; 22573681; 24672056
- S528 phosphorylation: VPVLSAHsPSVGSEY | process: apoptosis, induced | PMID 16100393
- S606 phosphorylation: HSHRRQGsPCPSRSP | process: apoptosis, induced | PMID 16100393
- S614 phosphorylation: PCPSRSPsPGTPMLP | process: apoptosis, induced | PMID 16100393
